One subsystem of Genome-scale metabolic model of Staphylococcus epidermidis ATCC 12228 (BioModels MODEL2012220002), a genome-scale metabolic model of Staphylococcus epidermidis ATCC 12228: 15 reactions and 13 genes.

1. Oxoglutarate dehydrogenase (dihydrolipoamide S-succinyltransferase), EC 2.3.1.61
   Coenzyme A + S Succinyldihydrolipoamide → Succinyl-CoA + Dihydrolipoamide  (cytosol)
   Genes: NP_764651.1

2. Pyruvate dehydrogenase (dihydrolipoamide dehydrogenase) reversible, EC 1.8.1.-, 1.8.1.4
   Nicotinamide adenine dinucleotide + Dihydrolipoamide → H+ + Nicotinamide adenine dinucleotide - reduced + Lipoamide  (cytosol)
   Genes: NP_764349.1 or NP_764754.1

3. Alcohol dehydrogenase (methanol), EC 1.1.1.244
   Formaldehyde + H+ + Nicotinamide adenine dinucleotide - reduced → Methanol + Nicotinamide adenine dinucleotide  (cytosol)
   Genes: NP_764571.1

4. Aldehyde dehydrogenase (acetaldehyde, NAD), EC 1.2.1.3, 1.2.1.5
   Acetaldehyde + H2O + Nicotinamide adenine dinucleotide → Acetate + 2 H+ + Nicotinamide adenine dinucleotide - reduced  (cytosol)
   Genes: NP_765158.1 and NP_765626.1

5. Glycine-cleavage complex, EC 1.8.1.4
   Nicotinamide adenine dinucleotide + Dihydrolipolprotein H2S2X → H+ + Nicotinamide adenine dinucleotide - reduced + Lipoylprotein S2X  (cytosol)
   Genes: NP_764349.1 or NP_764754.1

6. Pyruvate dehydrogenase, EC 1.2.1.-, 1.2.1.51, 1.2.4.1, 1.8.1.4, 2.3.1.12
   Coenzyme A + Nicotinamide adenine dinucleotide + Pyruvate → Acetyl-CoA + CO2 + Nicotinamide adenine dinucleotide - reduced  (cytosol)
   Genes: (NP_763632.1 and NP_764346.1) or (NP_764347.1 and NP_764348.1 and NP_764349.1)

7. Acetyl-CoA C-acetyltransferase, EC 2.3.1.9
   2 Acetyl-CoA ⇌ Acetoacetyl-CoA + Coenzyme A  (cytosol)
   Genes: NP_763901.1 or NP_765939.1

8. Acetyl-CoA C-acyltransferase (butanoyl-CoA) (r), EC 2.3.1.16, 2.3.1.9
   Acetyl-CoA + Butanoyl-CoA ⇌ 3-Oxohexanoyl-CoA + Coenzyme A  (cytosol)
   Genes: NP_763901.1 or NP_765939.1

9. Acetyl-CoA C-acyltransferase (hexanoyl-CoA) (r), EC 2.3.1.9
   Acetyl-CoA + Hexanoyl-CoA (n-C6:0CoA) ⇌ 3-Oxooctanoyl-CoA + Coenzyme A  (cytosol)
   Genes: NP_763901.1

10. Acetyl-CoA C-acyltransferase (octanoyl-CoA) (r), EC 2.3.1.16, 2.3.1.9
   Acetyl-CoA + Octanoyl-CoA (n-C8:0CoA) ⇌ 3-Oxodecanoyl-CoA + Coenzyme A  (cytosol)
   Genes: NP_763901.1

11. Acetyl-CoA C-acyltransferase (decanoyl-CoA) (r), EC 2.3.1.9
   Acetyl-CoA + Decanoyl-CoA (n-C10:0CoA) ⇌ 3-Oxododecanoyl-CoA + Coenzyme A  (cytosol)
   Genes: NP_763901.1

12. Acetyl-CoA C-acyltransferase (dodecanoyl-CoA) (r), EC 2.3.1.16, 2.3.1.9
   Acetyl-CoA + Dodecanoyl-CoA (n-C12:0CoA) ⇌ 3-Oxotetradecanoyl-CoA + Coenzyme A  (cytosol)
   Genes: NP_763901.1

13. Acetyl-CoA C-acyltransferase (tetradecanoyl-CoA) (r), EC 2.3.1.155, 2.3.1.16, 2.3.1.9
   Acetyl-CoA + Tetradecanoyl-CoA (n-C14:0CoA) ⇌ 3-Oxohexadecanoyl-CoA + Coenzyme A  (cytosol)
   Genes: NP_763901.1

14. Succinate-semialdehyde dehydrogenase (NADP), EC 1.2.1.16, 1.2.1.79
   H2O + Nicotinamide adenine dinucleotide phosphate + Succinic semialdehyde → 2 H+ + Nicotinamide adenine dinucleotide phosphate - reduced + Succinate  (cytosol)
   Genes: NP_765275.1

15. Catalase, EC 1.11.1.21, 1.11.1.6
   2 Hydrogen peroxide → 2 H2O + O2  (cytosol)
   Genes: NP_764571.1

Genes: NP_763901.1, NP_765939.1, NP_764651.1, NP_764571.1, NP_765158.1, NP_765626.1, NP_764349.1, NP_764754.1, NP_763632.1, NP_764346.1, NP_764347.1, NP_764348.1, NP_765275.1

Subsystem: sep00380